Caption: Schematic model showing the events occurring in B cells latently infected with KSHV in the context of angiogenin and the consequences of silencing angiogenin or inhibiting PLCγ activation by neomycin. In BCBL-1 cells, LANA-1 expression induces ANG, which activates the PLCγ, ERK, and AKT pathways. PLCγ activation is required for the nuclear translocation of ANG. The present study shows that in the nucleus, LANA-1 interacts with ANG and p53 and forms a complex. There are also other complexes consisting of ANG-p53, LANA-1-p53, and LANA-1-ANG. These interactions suppress p53 functions, leading to enhanced cell survival and latency maintenance. When ANG is silenced or its nuclear transport via PLCγ activation is inhibited by neomycin treatment, AKT signaling is decreased while the ERK pathway is unaffected. ANG's nuclear translocation is inhibited, which results in decreased LANA-1 expression; decreased interactions between LANA-1-ANG-p53, LANA-1-p53, ANG-p53, and LANA-1-ANG, leading to the activation of p53; and increased detection of p53 free of ANG and LANA-1 in the cytoplasm, resulting in the induction of apoptosis, KSHV lytic cycle, and cell death.
Paper: Kaposi's Sarcoma-Associated Herpesvirus Latency-Associated Nuclear Antigen Interacts with Multifunctional Angiogenin To Utilize Its Antiapoptotic Functions. Nitika Paudel, et al. J Virol. 2012 Jun;86(11):5974-5991. PMC3372210, F12
Pathway figure: Schematic model showing the events occurring in B cells latently infected with KSHV in the context of angiogenin and the consequences of silencing angiogenin or inhibiting PLCG activation by neomycin
